MNXR150644: 11alpha-hydroxy-beta-amyrin,[reduced NADPH---hemoprotein reductase]:oxygen 11-oxidoreductase

Reaction: 11-oxo-beta-amyrin + [Oxidized NADPH---hemoprotein reductase] + 2 H2O = 11alpha-hydroxy-beta-amyrin + [Reduced NADPH---hemoprotein reductase] + O2
Not balanced or not checked.
Compounds:
- 11-oxo-beta-amyrin (MNXM1371460; chebi:63184), C30H48O2, charge 0, SMILES CC1(C)CC[C@]2(C)CC[C@]3(C)C(=CC(=O)[C@@H]4[C@@]5(C)CC[C@H](O)C(C)(C)[C@@H]5CC[C@]43C)[C@@H]2C1
- [Oxidized NADPH---hemoprotein reductase] (MNXM729103; keggC:C03161)
- H2O (WATER; mnx:WATER), H2O, charge 0, SMILES [H]O[H]
- 11alpha-hydroxy-beta-amyrin (MNXM1371462; chebi:63177), C30H50O2, charge 0, SMILES CC1(C)CC[C@]2(C)CC[C@]3(C)C(=C[C@@H](O)[C@@H]4[C@@]5(C)CC[C@H](O)C(C)(C)[C@@H]5CC[C@]43C)[C@@H]2C1
- [Reduced NADPH---hemoprotein reductase] (MNXM728239; keggC:C03024)
- O2 (MNXM735438; chebi:15379), O2, charge 0, SMILES O=O
EC numbers: 1.14.14.152 (beta-amyrin 11-oxidase)

The same reaction in each source database:
- KEGG R09816 (11alpha-hydroxy-beta-amyrin,[reduced NADPH---hemoprotein reductase]:oxygen 11-oxidoreductase): 11alpha-Hydroxy-beta-amyrin + [Reduced NADPH---hemoprotein reductase] + Oxygen <=> 11-Oxo-beta-amyrin + 2 H2O + [Oxidized NADPH---hemoprotein reductase]
